Reaction: dTDP-beta-L-rhamnose + Rhamnose phenol phthiocerol dimycocerosate (Mtb) = dTDP + Rhamnose rhamnose phenol phthiocerol dimycocerosate (Mtb)
Not balanced or not checked.
Compounds:
- dTDP-beta-L-rhamnose (MNXM1106112; chebi:57510), C16H24N2O15P2, charge -2, SMILES CC1=CN([C@H]2C[C@H](O)[C@@H](COP(=O)([O-])OP(=O)([O-])O[C@H]3O[C@@H](C)[C@H](O)[C@@H](O)[C@H]3O)O2)C(=O)NC1=O
- Rhamnose phenol phthiocerol dimycocerosate (Mtb) (MNXM7741; biggM:rppdima)
- dTDP (MNXM152; chebi:58369), C10H13N2O11P2, charge -3, SMILES CC1=CN([C@H]2C[C@H](O)[C@@H](COP(=O)([O-])OP(=O)([O-])[O-])O2)C(=O)NC1=O
- Rhamnose rhamnose phenol phthiocerol dimycocerosate (Mtb) (MNXM7742; biggM:rrppdima)

The same reaction in each source database:
- BiGG: DTDP C10H13N2O11P2 + H+ + Rhamnose rhamnose phenol phthiocerol dimycocerosate (Mtb) = DTDP-L-rhamnose + Rhamnose phenol phthiocerol dimycocerosate (Mtb)
- ModelSEED: dTDP-rhamnose + rhamnose phenol phthiocerol dimycocerosate (Mtb) = dTDP + rhamnose rhamnose phenol phthiocerol dimycocerosate (Mtb)

Names: rhamnose rhamnose phenol phthiocerol dimycocerosate synthesis; RRPPDIMAS

Source identifiers: BiGG RRPPDIMAS, ModelSEED rxn10760
MetaNetX MNXR146357
